APN2 (SGD:S000000115)
GO-CAM causal activity model. Organism: Saccharomyces cerevisiae S288C.

Annotated activities:
- APN2 has 3'-5' exonuclease activity [PMID 30778235]
- APN2 has DNA-(apurinic or apyrimidinic site) endonuclease activity [PMID 10806210]
- APN2 has double-stranded DNA 3'-5' DNA exonuclease activity [PMID 11238902]
- APN2 acts in base-excision repair [PMID 9765213]
- APN2 has phosphoric diester hydrolase activity [PMID 11238902]
- APN2 has zinc ion binding [PMID 30358795]
Other statements:
- APN2 (located in nucleus) [PMID 10806210]